MNXR102496: Perillyl alcohol exchange

Reaction: perillyl alcohol [side 1] = perillyl alcohol [side 2]
Mass and charge balanced. Transport between compartments.

The same reaction in each source database:
- BiGG EX_perillyl_e (Perillyl alcohol exchange): Perillyl alcohol [model boundary] = Perillyl alcohol [extracellular]
- BiGG PERILLYLte (Xenobiotic transport): Perillyl alcohol [cytosol] = Perillyl alcohol [extracellular]
